Regulator: OAF1
Species: Saccharomyces cerevisiae S288C
Database: Saccharomyces Genome Database
Regulator gene: YAL051W, oleate-activated transcription factor OAF1

Targets (18):
- YNCB0013W (tQ(UUG)B), tRNA-Gln: microarray RNA expression level
- RCR1 (YBR005W), Rcr1p: microarray RNA expression level
- HHT1 (YBR010W), histone H3: microarray RNA expression level
- HSP30 (YCR021C), Hsp30p: microarray RNA expression level
- TGL2 (YDR058C), triglyceride lipase: microarray RNA expression level
- AIM17 (YHL021C), Aim17p: microarray RNA expression level
- MOG1 (YJR074W), Ran GTPase-binding protein MOG1: microarray RNA expression level
- PTR2 (YKR093W), Ptr2p: microarray RNA expression level
- YLR162W, uncharacterized protein: microarray RNA expression level
- RRT15 (YLR162W-A), Rrt15p: microarray RNA expression level
- NCW2 (YLR194C), Ncw2p: microarray RNA expression level
- DIA1 (YMR316W), Dia1p: microarray RNA expression level
- YOL014W, uncharacterized protein: microarray RNA expression level
- CMK2 (YOL016C), calmodulin-dependent protein kinase CMK2: microarray RNA expression level
- RCN2 (YOR220W), Rcn2p: microarray RNA expression level
- TPO4 (YOR273C), Tpo4p: microarray RNA expression level
- YOR385W, uncharacterized protein: microarray RNA expression level
- BET2 (YPR176C), Rab geranylgeranyltransferase BET2: microarray RNA expression level
